MNXR158195: Metabolism (Formation/Degradation) of HisGluGln

Reaction: L-histidine + L-glutamine + L-glutamate = Histidyl-Glutamyl-Glutamine + 2 H2O
Mass and charge balanced.

The same reaction in each source database:
- BiGG HISGLUGLNr (Metabolism (Formation/Degradation) of HisGluGln): L-Glutamine + L-Glutamate + L-Histidine = 2 H2O H2O + Histidyl-Glutamyl-Glutamine
- VMH HISGLUGLNr: 2 Water + Histidyl-Glutamyl-Glutamine => L-glutamate + L-glutamine + L-histidine
